Ligand: GV196771A
Type: synthetic organic

Targets:
- GluN1 [Grin1] (antagonist, selective; pKi 8.1-8.4; rat; PMID 10780999)
- GluN2A [GRIN2A] (antagonist, selective; human)
- GluN2B [GRIN2B] (antagonist, selective; human)
- GluN2C [GRIN2C] (antagonist, selective; human)
- GluN2D [GRIN2D] (antagonist, selective; human)